Organism: Rhodobacterales
Source: RegPrecise 3
Regulator type: Transcription factor
Regulation mode: repressor
Genomes: Rhodobacter sphaeroides 2.4.1 (48 genes); Jannaschia sp. CCS1 (46 genes); Loktanella vestfoldensis SKA53 (44 genes); Roseovarius sp. 217 (43 genes)
Most common sites: TGTCAGGGCAAATGGACA, TGTAAGAAAAAGTTGACA, TGTCTAGTCAGGTTTACA, TGTCAGCCAACACTGACA, TGTCAGCGCAATGTGACA, TGTCAAAGAAAATTGACA

Regulated gene orthologs, most conserved first:
- crtE (Octaprenyl-diphosphate synthase (EC 2.5.1.-) / Dimethylallyltransferase (EC 2.5.1.1) / Geranyltranstransferase (farnesyldiphosphate synthase) (EC 2.5.1.10) / Geranylgeranyl pyrophosphate synthetase (EC 2.5.1.29)): 4 of 4 genomes (RSP_0265, Jann_0182, SKA53_12318, ROS217_22342)
- crtF (Hydroxyneurosporene methyltransferase (EC 2.1.1.-)): 4 of 4 genomes (RSP_0264, Jann_0181, SKA53_12323, ROS217_22337)
- crtA (Spheroidene monooxygenase): 4 of 4 genomes (RSP_0272, Jann_0144, SKA53_12113, ROS217_22372)
- bchI (Protoporphyrin IX Mg-chelatase subunit I (EC 6.6.1.1)): 4 of 4 genomes (RSP_0273, Jann_0145, SKA53_12108, ROS217_22377)
- bchD (Protoporphyrin IX Mg-chelatase subunit D (EC 6.6.1.1)): 4 of 4 genomes (RSP_0274, Jann_0146, SKA53_12103, ROS217_22382)
- bchO (Magnesium-chelatase 30 kDa subunit (EC 6.6.1.1)): 4 of 4 genomes (RSP_0275, Jann_0147, SKA53_12098, ROS217_22387)
- bchF (2-vinyl bacteriochlorophyllide hydratase BchF (EC 4.2.1.-)): 4 of 4 genomes (RSP_0284, Jann_0162, SKA53_12023, ROS217_22207)
- bchN (Light-independent protochlorophyllide reductase subunit N (EC 1.18.-.-)): 4 of 4 genomes (RSP_0285, Jann_0161, SKA53_12028, ROS217_22212)
- bchB (Light-independent protochlorophyllide reductase subunit B (EC 1.18.-.-)): 4 of 4 genomes (RSP_0286, Jann_0160, SKA53_12033, ROS217_22217)
- bchH (Protoporphyrin IX Mg-chelatase subunit H (EC 6.6.1.1)): 4 of 4 genomes (RSP_0287, Jann_0159, SKA53_12038, ROS217_22222)
- bchL (Light-independent protochlorophyllide reductase iron-sulfur ATP-binding protein ChlL (EC 1.18.-.-)): 4 of 4 genomes (RSP_0288, Jann_0158, SKA53_12043, ROS217_22227)
- bchM (Mg-protoporphyrin O-methyltransferase (EC 2.1.1.11)): 4 of 4 genomes (RSP_0289, Jann_0157, SKA53_12048, ROS217_22232)
- pucC2 (Light-harvesting 1 (B870) complex assembly): 4 of 4 genomes (RSP_0290, Jann_0156, SKA53_12053, ROS217_22237)
- puhA (Photosynthetic reaction center H subunit): 4 of 4 genomes (RSP_0291, Jann_0155, SKA53_12058, ROS217_22242)
- RSP_0292 (Putative photosynthetic complex assembly protein): 4 of 4 genomes (RSP_0292, Jann_0154, SKA53_12063, ROS217_22247)
- RSP_0293 (hypothetical protein): 4 of 4 genomes (RSP_0293, Jann_0153, SKA53_12068, ROS217_22252)
- RSP_6110 (hypothetical protein): 4 of 4 genomes (RSP_6110, Jann_0152, SKA53_12073, ROS217_22257)
- acsF (Mg protoporphyrin IX monomethyl ester oxidative cyclase (aerobic) (EC 1.14.13.81)): 4 of 4 genomes (RSP_0294, Jann_0151, SKA53_12078, ROS217_22262)
- RSP_0295 (hypothetical protein): 4 of 4 genomes (RSP_0295, Jann_0150, SKA53_12083, ROS217_22267)
- ppaA (PpaA, heme-binding SCHIC domain sensory protein, regulator for photosystem formation): 4 of 4 genomes (RSP_0283, Jann_0163, SKA53_12018, ROS217_22202)
- ppsR (Regulator of carotenoid biosynthesis PpsR): 4 of 4 genomes (RSP_0282, Jann_0164, SKA53_12013, ROS217_22197)
- bchC (Chlorophyll synthesis pathway, bchC): 4 of 4 genomes (RSP_0263, Jann_0180, SKA53_12328, ROS217_22332)
- bchX (Chlorophyllide reductase subunit BchX (EC 1.18.-.-)): 4 of 4 genomes (RSP_0262, Jann_0179, SKA53_12333, ROS217_22327)
- bchY (Chlorophyllide reductase subunit BchY (EC 1.18.-.-)): 4 of 4 genomes (RSP_0261, Jann_0178, SKA53_12343, ROS217_22322)
- bchZ (Chlorophyllide reductase subunit BchZ (EC 1.18.-.-)): 4 of 4 genomes (RSP_0260, Jann_0177, SKA53_12348, ROS217_22317)
- pufQ (Protein PufQ, involved in assembly of B875 and B800-850 pigment-protein complexes): 4 of 4 genomes (RSP_0259, Jann_0176, SKA53_12353, ROS217_22312)
- pufB (Light-harvesting LHI, beta subunit): 4 of 4 genomes (RSP_6108, Jann_0175, SKA53_12358, ROS217_22307)
- pufA (Light-harvesting LHI, alpha subunit): 4 of 4 genomes (RSP_0258, Jann_0174, SKA53_12363, ROS217_22302)
- pufL (Photosynthetic reaction center L subunit): 4 of 4 genomes (RSP_0257, Jann_0173, SKA53_12368, ROS217_22297)
- pufM (Photosynthetic reaction center M subunit): 4 of 4 genomes (RSP_0256, Jann_0172, SKA53_12373, ROS217_22292)
- dxsA (1-deoxy-D-xylulose 5-phosphate synthase (EC 2.2.1.7)): 4 of 4 genomes (RSP_0254, Jann_0170, SKA53_12383, ROS217_22282)
- bchG (Bacteriochlorophyll/chlorophyll synthetase): 4 of 4 genomes (RSP_0279, Jann_0165, SKA53_10604, ROS217_22192)
- pucC (Bacteriochlorophyll synthase 44.5 kDa chain): 4 of 4 genomes (RSP_0278, Jann_0166, SKA53_10609, ROS217_22187)
- bchP (Geranylgeranyl hydrogenase BchP; Geranylgeranyl reductase (EC 1.3.1.83)): 4 of 4 genomes (RSP_0277, Jann_0167, SKA53_10614, ROS217_22182)
- crtD (Methoxyneurosporene dehydrogenase (EC 1.14.99.-)): 4 of 4 genomes (RSP_0266, Jann_0183, SKA53_12313, ROS217_22347)
- ctrC (Hydroxyneurosporene synthase): 4 of 4 genomes (RSP_0267, Jann_0184, SKA53_12308, ROS217_22352)
- crtI (Phytoene desaturase, neurosporene or lycopene producing (EC 1.3.-.-)): 4 of 4 genomes (RSP_0271, Jann_0143, SKA53_12118, ROS217_22367)
- crtB (Phytoene synthase (EC 2.5.1.32)): 4 of 4 genomes (RSP_0270, Jann_0142, SKA53_12123, ROS217_22362)
- hemC (Porphobilinogen deaminase (EC 2.5.1.61)): 3 of 4 genomes (RSP_0679, Jann_3845, SKA53_08216)
- tspO (Regulatory protein TspO): 3 of 4 genomes (RSP_0269, SKA53_12128, ROS217_22357)
- hemA (5-aminolevulinate synthase (EC 2.3.1.37)): 3 of 4 genomes (Jann_0149, SKA53_12088, ROS217_22272)
- pucBA (Light-harvesting 1 (B870) complex assembly): 2 of 4 genomes (RSP_0315, Jann_1583)
- hemE (Uroporphyrinogen III decarboxylase (EC 4.1.1.37)): 2 of 4 genomes (RSP_0680, Jann_3846)
- bchE (Mg-protoporphyrin IX monomethyl ester oxidative cyclase (anaerobic) (EC 1.14.13.81)): 2 of 4 genomes (RSP_0281, ROS217_16035)
- bchJ (Protein BchJ, involved in reduction of C-8 vinyl of divinyl protochlorophyllide): 2 of 4 genomes (RSP_0280, ROS217_16030)
- hcaR (7-hydroxymethyl chlorophyll a reductase): 2 of 4 genomes (Jann_0300, SKA53_10144)
- pufC (Photosynthetic reaction center cytochrome c subunit): 2 of 4 genomes (Jann_0171, ROS217_22287)
- pucB (Light-harvesting LHII, beta subunit A): 1 of 4 genomes (RSP_0314)
- pucA (Light-harvesting LHII, alpha subunit A): 1 of 4 genomes (RSP_6256)
- pufK (Transcriptional regulatory protein pufK): 1 of 4 genomes (RSP_6109)
- pufX (Protein PufX, involved in assembly of B875 and B800-850 pigment-protein complexes): 1 of 4 genomes (RSP_0255)

Regulog: PpsR - Rhodobacterales
Biological process: Photosynthesis
Effector: Blue light
Regulator family: [Other]
